MNXR185108: reaction in the MetaNetX namespace

Reaction: tetradecanoyl-CoA + BCCP-monomers = 2 H(+) + CoA + N(6)-tetradecanoyl-L-lysine residue
Mass and charge balanced.
Compounds:
- tetradecanoyl-CoA (MNXM1104283; chebi:57385), C35H58N7O17P3S, charge -4, SMILES CCCCCCCCCCCCCC(=O)SCCNC(=O)CCNC(=O)[C@H](O)C(C)(C)COP(=O)([O-])OP(=O)([O-])OC[C@H]1O[C@@H](N2C=NC3=C2N=CN=C3N)[C@H](O)[C@@H]1OP(=O)([O-])[O-]
- BCCP-monomers (MNXM16230; seedM:cpd22422), C6H14N2O*2, charge 2, SMILES [*][NH2+][C@@H](CCCC[NH3+])C([*])=O
- H(+) (MNXM1; mnx:PROTON), H, charge 1, SMILES [H+]
- CoA (MNXM727276; chebi:57287), C21H32N7O16P3S, charge -4, SMILES CC(C)(COP(=O)([O-])OP(=O)([O-])OC[C@H]1O[C@@H](N2C=NC3=C2N=CN=C3N)[C@H](O)[C@@H]1OP(=O)([O-])[O-])[C@@H](O)C(=O)NCCC(=O)NCCS
- N(6)-tetradecanoyl-L-lysine residue (MNXM742509; chebi:141129), C20H38N2O2*2, charge 0, SMILES [*]N[C@@H](CCCCNC(=O)CCCCCCCCCCCCC)C([*])=O
EC numbers: 2.3.1.M50

The same reaction in each source database:
- ModelSEED rxn43365: Myristoyl-CoA + BCCP-monomers = CoA + H+ + N-myristoyl-lysine-in-protein
